Kcnj11 (potassium inwardly-rectifying channel, subfamily J, member 11)
Rattus norvegicus, PhosphoSitePlus regulatory sites

Protein type: Channel, potassium; Membrane protein, integral; Membrane protein, multi-pass
UniProt: P70673

Modified sites with a known effect (1):
- S385 phosphorylation: AKPKFSIsPDSLS__ | process: exocytosis, altered | note: regulates insulin secretion | PMID 19357830
